Cldn24 (MGI:MGI:3712484)
Organism: Mus musculus
Type: Gene Ontology causal activity model

Annotated activities:
- Cldn24 has no recorded molecular function [no data found: GO_REF:0000015]
Other statements:
- Cldn24 (located in apical plasma membrane) [direct assay: PMID 21276448]